# UDP-N-acetylglucosamine transferase complex
Organism: Homo sapiens
Complex Portal accession: CPX-26757
Also called: GnTase complex

Catalyses the second step of eukaryotic N-linked glycosylation in endoplasmic reticulum, transferring an N-acetylglucosamine (GlcNAc) from UDP-GlcNAc to GlcNAc-PP-dolichol.

Gene Ontology: UDP-N-acetylglucosamine transferase complex (GO:0043541); dolichol-linked oligosaccharide biosynthetic process (GO:0006488); membrane (GO:0016020); N-acetylglucosaminyldiphosphodolichol N-acetylglucosaminyltransferase activity (GO:0004577)

Components:
- ALG14 (UDP-N-acetylglucosamine transferase subunit ALG14, UniProt Q96F25)
- ALG13 (UDP-N-acetylglucosamine transferase subunit ALG13, UniProt Q9NP73-2)

EC: 2.4.1.141
Rhea reactions: RHEA:23380
Evidence: physical interaction evidence used in manual assertion (ECO:0000353); intact:EBI-70821120
References: PMID 36200043